Akap12 (MGI:MGI:1932576)
Organism: Mus musculus
Type: Gene Ontology causal activity model

Annotated activities:
- Akap12 acts causally upstream of or within signal transduction [PMID 11165490]
- Akap12 has signaling receptor complex adaptor activity [PMID 11165490]